Organism: Nitrosomonas eutropha (strain DSM 101675 / C91 / Nm57)

Sub-pathway: L-glutamate 5-semialdehyde from L-glutamate
Step 1 of 2: Glutamate 5-kinase, gene proB (Neut_0958), UniProt Q0AHG4, EC 2.7.2.11
  L-glutamate + ATP = L-glutamyl 5-phosphate + ADP [RHEA:14877]
  Location: Cytoplasm
  Evidence for the pathway: by sequence model
Step 2 of 2: Gamma-glutamyl phosphate reductase, gene proA (Neut_2104), UniProt Q0AEA6, EC 1.2.1.41
  L-glutamate 5-semialdehyde + phosphate + NADP(+) = L-glutamyl 5-phosphate + NADPH + H(+) [RHEA:19541]
  Location: Cytoplasm
  Evidence for the pathway: by sequence model

Pathway: L-proline biosynthesis (amino-acid biosynthesis) in Nitrosomonas eutropha (strain DSM 101675 / C91 / Nm57).
